Reaction: 1 2 Diacylglycerol (yeast specific) + Inositol phosphorylceramide ceramide 1 26C (yeast specific) = Phosphatidyl 1D myo inositol (yeast specific) + 100 Ceramide 1 Sphinganinen C260
Not balanced or not checked.

The same reaction in each source database:
- BiGG: 0.01 1 2 Diacylglycerol  yeast specific C3540H6644O500 + 0.01 Inositol phosphorylceramide  ceramide 1  26C   yeast specific C5000H9900N100O1100P100 = Ceramide 1  Sphinganinen C260  C44H89NO3 + 0.01 Phosphatidyl 1D myo inositol  yeast specific C4140H7644O1300P100

Names: Inositol phosphorylceramide synthase ceramide 1 26C (yeast specific)

Source identifiers: BiGG IPCS126_SC
MetaNetX MNXR143177
